SULT1A2
Organism: Homo sapiens
Identifier: P50226
Protein name: Sulfotransferase 1A2

Regulation collected from pathway and interaction resources:
1. Small molecules without a cited paper, each acts on SULT1A2: 2733335 [CancerDrugsDB]

Intercellular roles and location: intracellular